Selenocysteinyl-tRNA(Sec) biosynthesis in Tolumonas auensis (strain DSM 9187 / NBRC 110442 / TA 4)

Class: Aminoacyl-tRNA biosynthesis

Sub-pathway: L-seryl-tRNA(Sec) from L-serine and tRNA(Sec)
Step 1 of 1: Serine--tRNA ligase, gene serS (Tola_2310), UniProt C4L937, EC 6.1.1.11
  tRNA(Ser) + L-serine + ATP = L-seryl-tRNA(Ser) + AMP + diphosphate + H(+) [RHEA:12292]
  tRNA(Sec) + L-serine + ATP = L-seryl-tRNA(Sec) + AMP + diphosphate + H(+) [RHEA:42580]
  Location: Cytoplasm
  Evidence for the pathway: by sequence model
